CARD-BCL10-MALT1 complex, CARD10 variant
Organism: Homo sapiens
Complex Portal accession: CPX-8902
Also called: CARMA3-BCL10-MALT1 complex; CARD protein-BCL-10-MALT1 signalosome complex; CBM complex

Scaffolding platform that bridges T- and B-cell receptor proximal signaling to the canonical I-kappa-B kinase, NF-kappa-B and JNK pathway in lymphocytes thus triggering the adaptive immune response in lymphocytes and lymphoma cells. Activation of the CARD protein results in its interaction with BCL10 and facilitates its forming of large macromolecular filaments, providing a large scaffold for binding and activation of MALT1, which is the enzymatic caspase-like subunit of the complex. This results in the further downstream activation of a variety of effector molecules. CARD10 is expressed in non-haematopoietic cells and is activated by G protein-coupled receptors such as the receptors for angiotensin II or lysophosphatidic acid, and by growth factor receptor tyrosine kinases of the epidermal growth factor receptor family.

Properties: The CARD protein acts as a molecular seed inducing BCL10-MALT1 helical filament formation. The C-terminal of MALT1 protrudes from the filament core and binds mediator proteins.

Gene Ontology: CBM complex (GO:0032449); regulation of canonical NF-kappaB signal transduction (GO:0043122)

Components:
BCL10 (B-cell lymphoma/leukemia 10, UniProt O95999)
CARD10 (Caspase recruitment domain-containing protein 10, UniProt Q9BWT7)
MALT1 (Mucosa-associated lymphoid tissue lymphoma translocation protein 1, UniProt Q9UDY8)

PDB structures: 8CZO, 6GK2
EMDB maps: EMD-27100, EMD-0013
hu.MAP: huMAP3_05700.1
Evidence: biological system reconstruction evidence based on paralogy evidence used in manual assertion (ECO:0005546)
References: PMID 35432375, PMID 35981904, PMID 30467369